MNXR192699: reaction in the MetaNetX namespace

Reaction: UDP-2-acetamido-2,6-dideoxy-alpha-D-galactose = UDP-2-acetamido-2,6-dideoxy-alpha-D-xylo-hex-4-ulose
Not balanced or not checked.
Compounds:
- UDP-2-acetamido-2,6-dideoxy-alpha-D-galactose (MNXM1100582; keggC:C22261), C17H27N3O16P2, charge 0, SMILES CC(=O)N[C@H]1[C@@H](OP(=O)(O)OP(=O)(O)OC[C@H]2O[C@@H](N3C=CC(=O)NC3=O)[C@H](O)[C@@H]2O)O[C@H](C)[C@H](O)[C@@H]1O
- UDP-2-acetamido-2,6-dideoxy-alpha-D-xylo-hex-4-ulose (MNXM741286; chebi:62375), C17H23N3O16P2, charge -2, SMILES CC(=O)N[C@H]1[C@@H](OP(=O)([O-])OP(=O)([O-])OC[C@H]2O[C@@H](N3C=CC(=O)NC3=O)[C@H](O)[C@@H]2O)O[C@H](C)C(=O)[C@@H]1O

The same reaction in each source database:
- KEGG R12555: UDP-2-acetamido-4-dehydro-2,6-dideoxyglucose <=> UDP-2-acetamido-2,6-dideoxy-alpha-D-galactose
